PGRMC1: innate immunity interactions
Curated in InnateDB. Organism: Homo sapiens.

ADRB2 interacts with PGRMC1 (physical association). coimmunoprecipitation, epithelial cell, embryonic kidney cell line, PMID 23798571; affinity chromatography technology, PMID 23798571
PGRMC1 interacts with CEBPD (physical association; PGRMC1 dna). chromatin immunoprecipitation assay, keratinocyte, breast, PMID 21072181; chromatin immunoprecipitation array, keratinocyte, breast, PMID 21072181